Pathway figure: Feedback circuit between microRNAs and epigenetic machinery
Paper: Epigenetics and MicroRNAs in Cancer. Alice Ramassone, et al. Int J Mol Sci. 2018 Feb;19(2):459. PMC5855681, F1

Caption: Feedback circuit between microRNAs and epigenetic machinery. The epigenetic modification, such as promoter CpG island hyper- or hypo-methylation and/or histone modifications, affect miRNAs and genes transcription. MiRNAs can themselves regulate the epigenetic machinery by post-transcriptional gene silencing (PTGS), targeting DNMTs, HDACs, and the histone methyl-transferases (HMTs), establishing epigenetic pathway loops. In the figure, black lines represent the pathway starting from the epigenetic modifications and ending with the miRNAs maturation, while blue lines represent the pathway from the mature miRNA to the post transcriptional gene silencing of the epigenetic machinery.
